Reaction: CMP + Phosphatidylethanolamine Hp specific = CDP-ethanolamine + 1,2-Diacylglycerol Hp specific
Not balanced or not checked.

The same reaction in each source database:
- BiGG: CDPethanolamine C11H19N4O11P2 + 1,2-Diacylglycerol Hp specific = CMP C9H12N3O8P + H+ + Phosphatidylethanolamine Hp specific

Names: PEPT HP

Source identifiers: BiGG PEPT_HP
MetaNetX MNXR102492
